Curated chemical-gene interactions, Comparative Toxicogenomics Database
Organism: Oncorhynchus mykiss

The compound results in increased expression of mRNA:
- C3-1, CBLN1, HAMP, IFNG1, IL10, IL1B, IL-8, SAA, TNFA (PMID 34435597)
- G6PD, MTNA, MTNB (PMID 15922008)

Interactions in context:
- [Zinc Sulfate co-treated with the compound] results in increased expression of G6PD mRNA (PMID 15922008)
- [Zinc Sulfate co-treated with the compound] results in increased expression of MTNA mRNA (PMID 15922008)
- [Zinc Sulfate co-treated with the compound] results in increased expression of MTNB mRNA (PMID 15922008)

Effects on cell and tissue processes:
- the compound results in increased positive regulation of cytokine production involved in inflammatory response, in Animal Fins, Gills (PMID 34435597)

Compound: Hydrogen Peroxide (MeSH D006861)
